Curated chemical-gene interactions, Comparative Toxicogenomics Database
Organism: Propylea japonica

Effects on cell and tissue processes:
- [the compound results in increased negative regulation of hydrolase activity] which results in decreased acetylcholinesterase activity, in Tissues (PMID 28747242)
- the compound results in increased negative regulation of hydrolase activity, in Tissues (PMID 28747242)

Compound: malaoxon (MeSH C100082)
